References for The Metal-Organic Complex (MOC) Anion Channel (MOC-ACh) Family (TC 1.D.208)

Davis, J.T., P.A. Gale, and R. Quesada. (2020). Advances in anion transport and supramolecular medicinal chemistry. Chem Soc Rev. [Epub: Ahead of Print]
Haynes, C.J.E., J. Zhu, C. Chimerel, S. Hernández-Ainsa, I.A. Riddell, T.K. Ronson, U.F. Keyser, and J.R. Nitschke. (2017). Blockable Zn L Ion Channels through Subcomponent Self-Assembly. Angew Chem Int Ed Engl 56: 15388-15392.
Jung, M., H. Kim, K. Baek, and K. Kim. (2008). Synthetic ion channel based on metal-organic polyhedra. Angew Chem Int Ed Engl 47: 5755-5757.
Kempf, J. and A.R. Schmitzer. (2017). Metal-Organic Synthetic Transporters (MOST): Efficient Chloride and Antibiotic Transmembrane Transporters. Chemistry 23: 6441-6451.